# SATB2 (SATB homeobox 2)

Organism: Homo sapiens
Source: CollecTRI2
Regulator class: DNA-binding transcription factor
Content: signed links from curated resources and from text mining of abstracts (ExTRI2); counts in brackets are statements of an increase or a decrease

Activated targets (58):
- FOSB (FosB proto-oncogene, AP-1 transcription factor subunit): ExTRI2; PMID 28421537
- SOX2 (SRY-box transcription factor 2): ExTRI2 (3 up, 1 down); PMID 29761897, 27393518, 22166200, 27472393, 31602781
- HBE1 (hemoglobin subunit epsilon 1): ExTRI2; PMID 22825848
- LEF1 (lymphoid enhancer binding factor 1): Pavlidis2021; PMID 28167342
- MIR33A (microRNA 33a): ExTRI2; PMID 33239891
- WNT11 (Wnt family member 11): ExTRI2; PMID 22166200
- ATF4 (activating transcription factor 4): ExTRI2; PMID 32484035
- CD24 (CD24 molecule): ExTRI2, Pavlidis2021 (3 up, 0 down); PMID 28167342, 27472393, 31602781
- CCND1 (cyclin D1): ExTRI2; PMID 28887549
- PRG3 (proteoglycan 3, pro eosinophil major basic protein 2): ExTRI2; PMID 22166200
- BECN1 (beclin 1): ExTRI2; PMID 32566006
- RHOA (ras homolog family member A): ExTRI2; PMID 25220418
- COL17A1 (collagen type XVII alpha 1 chain): ExTRI2; PMID 38175757
- POU5F1 (POU class 5 homeobox 1): ExTRI2, Pavlidis2021 (3 up, 0 down); PMID 28167342, 29761897, 35152538, 27472393, 31602781
- FEZF2 (FEZ family zinc finger 2): ExTRI2; PMID 26324926
- SPP1 (secreted phosphoprotein 1): ExTRI2; PMID 32484035
- NEUROD6 (neuronal differentiation 6): ExTRI2; PMID 21743471
- STIM1 (stromal interaction molecule 1): ExTRI2; PMID 30241943
- KLF4 (KLF transcription factor 4): ExTRI2; PMID 35152538, 29761897, 27472393, 28167342, 31602781
- SOX5 (SRY-box transcription factor 5): ExTRI2; PMID 26324926
- FOS (Fos proto-oncogene, AP-1 transcription factor subunit): ExTRI2; PMID 28421537
- IGLL5 (immunoglobulin lambda like polypeptide 5): ExTRI2; PMID 31986311
- RUNX2 (RUNX family transcription factor 2): ExTRI2 (6 up, 1 down); PMID 27503378, 21492931, 16751105, 25818585, 25961955, 24666017
- CDK4 (cyclin dependent kinase 4): ExTRI2; PMID 32873389
- BMP2 (bone morphogenetic protein 2): ExTRI2; PMID 24218084
- SP7 (Sp7 transcription factor): ExTRI2, TFactS (4 up, 0 down); PMID 21385070, 21492931, 32484035
- ALPP (alkaline phosphatase, placental): ExTRI2; PMID 31659145
- CHAT (choline O-acetyltransferase): ExTRI2, GEREDB (5 up, 0 down); PMID 21123581, 25239161
- BCL2 (BCL2 apoptosis regulator): ExTRI2, Pavlidis2021; PMID 28167342, 35152538, 29761897, 27472393
- MYC (MYC proto-oncogene, bHLH transcription factor): ExTRI2, Pavlidis2021 (2 up, 0 down); PMID 28167342, 35152538, 29761897, 27472393, 31602781
- SIRT1 (sirtuin 1): ExTRI2; PMID 32205703
- CTNNB1 (catenin beta 1): ExTRI2 (2 up, 0 down); PMID 28887549, 34863303
- IBSP (integrin binding sialoprotein): ExTRI2; PMID 27472393, 32484035
- SMAD9 (SMAD family member 9): ExTRI2; PMID 24218084
- NOTCH1 (notch receptor 1): ExTRI2; PMID 37877736
- EGR1 (early growth response 1): ExTRI2; PMID 28421537
- FOXM1 (forkhead box M1): ExTRI2 (2 up, 0 down); PMID 33124191
- IGHM (immunoglobulin heavy constant mu): SIGNOR (2 up, 0 down); PMID 14701874
- PROM1 (prominin 1): ExTRI2, Pavlidis2021 (2 up, 2 down); PMID 27784965, 27472393, 31602781
- UPF3B (UPF3B regulator of nonsense mediated mRNA decay): ExTRI2, TRRUST, SIGNOR, Pavlidis2021 (11 up, 0 down); PMID 23925499
- SLC26A3 (solute carrier family 26 member 3): ExTRI2; PMID 34019628
- CDH2 (cadherin 2): ExTRI2, Pavlidis2021 (3 up, 0 down); PMID 28167342, 29131265, 28887549
- MEN1 (menin 1): ExTRI2; PMID 22166200
- SLC18A3 (solute carrier family 18 member A3): GEREDB; PMID 21123581
- KIF2A (kinesin family member 2A): ExTRI2; PMID 36196919
- COL1A1 (collagen type I alpha 1 chain): ExTRI2; PMID 32484035
- ZNF423 (zinc finger protein 423): ExTRI2; PMID 30692273
- BMPR1A (bone morphogenetic protein receptor type 1A): ExTRI2; PMID 24218084
- ALPL (alkaline phosphatase, biomineralization associated): ExTRI2; PMID 32484035
- XIAP (X-linked inhibitor of apoptosis): ExTRI2; PMID 29761897, 27472393, 28887549, 28167342
- DLX3 (distal-less homeobox 3): ExTRI2; PMID 32484035
- SEMA7A (semaphorin 7A (JohnMiltonHagen blood group)): ExTRI2; PMID 32484035
- CDK2 (cyclin dependent kinase 2): ExTRI2 (3 up, 0 down); PMID 26714749
- IGFBP3 (insulin like growth factor binding protein 3): ExTRI2; PMID 32484035
- HBG1 (hemoglobin subunit gamma 1): ExTRI2, GOA (2 up, 0 down); PMID 22825848
- MEF2C (myocyte enhancer factor 2C): ExTRI2 (2 up, 0 down); PMID 36028553
- BGLAP (bone gamma-carboxyglutamate protein): ExTRI2 (2 up, 0 down); PMID 21492931
- NOX4 (NADPH oxidase 4): ExTRI2; PMID 33675939

Repressed targets (30):
- AXIN2 (axin 2): ExTRI2, Pavlidis2021 (0 up, 2 down); PMID 27784965
- BCL11B (BCL11 transcription factor B): ExTRI2, SIGNOR, NTNU Curated, Pavlidis2021 (0 up, 13 down); PMID 31666685, 18255030, 18255031, 22334647, 23175820
- CD44 (CD44 molecule (IN blood group)): ExTRI2, Pavlidis2021 (3 up, 3 down); PMID 27784965, 28167342, 27393518, 27472393, 31602781
- CDH1 (cadherin 1): ExTRI2, Pavlidis2021 (0 up, 3 down); PMID 28167342, 28887549
- CDKN2A (cyclin dependent kinase inhibitor 2A): ExTRI2; PMID 36633253
- DCC (DCC netrin 1 receptor): ExTRI2, Pavlidis2021 (2 up, 1 down); PMID 24739528
- DKK1 (dickkopf Wnt signaling pathway inhibitor 1): ExTRI2; PMID 34863303
- EPHA7 (EPH receptor A7): ExTRI2 (0 up, 2 down); PMID 34546353
- HOXA2 (homeobox A2): ExTRI2, GEREDB (0 up, 6 down); PMID 16751095, 21492931, 27472393, 20651846, 16751105, 22955562
- KDM7A (lysine demethylase 7A): ExTRI2; PMID 34863303
- MAPK7 (mitogen-activated protein kinase 7): ExTRI2; PMID 26508023
- MEIS2 (Meis homeobox 2): ExTRI2, Pavlidis2021 (0 up, 2 down); PMID 27784965
- MIR27A (microRNA 27a): ExTRI2; PMID 27142530
- MIR449A (microRNA 449a): ExTRI2; PMID 29254139
- NANOG (Nanog homeobox): ExTRI2, GEREDB, Pavlidis2021 (5 up, 3 down); PMID 19933152, 28167342, 35152538, 27632702, 27472393, 27393518, 28289135, 34244292 and 1 more
- NR4A2 (nuclear receptor subfamily 4 group A member 2): ExTRI2, SIGNOR (0 up, 4 down); PMID 31666685
- PALLD (palladin, cytoskeletal associated protein): ExTRI2 (0 up, 2 down); PMID 25523619
- PERP (p53 apoptosis effector related to PMP22): ExTRI2, Pavlidis2021 (0 up, 3 down); PMID 21965674
- PMP22 (peripheral myelin protein 22): ExTRI2; PMID 21965674
- RAC1 (Rac family small GTPase 1): ExTRI2; PMID 25220418
- SATB1 (SATB homeobox 1): ExTRI2; PMID 22935204, 24971456
- SLC6A2 (solute carrier family 6 member 2): ExTRI2; PMID 21123581
- SNAI1 (snail family transcriptional repressor 1): ExTRI2, Pavlidis2021 (2 up, 2 down); PMID 28167342, 30858153, 28887549, 22166200
- SNAI2 (snail family transcriptional repressor 2): ExTRI2, Pavlidis2021 (2 up, 1 down); PMID 28167342, 27393518, 28887549
- TAGLN (transgelin): ExTRI2; PMID 30241943
- TP53 (tumor protein p53): ExTRI2; PMID 21965674
- TP63 (tumor protein p63): ExTRI2, TRRUST (0 up, 2 down); PMID 21965674
- TWIST1 (twist family bHLH transcription factor 1): ExTRI2; PMID 27393518
- UNC5C (unc-5 netrin receptor C): ExTRI2; PMID 23144223, 24739528
- ZEB1 (zinc finger E-box binding homeobox 1): ExTRI2, Pavlidis2021 (3 up, 1 down); PMID 28167342, 27393518, 28887549

Targets with no sign in the literature, given a positive sign by the database's default rules (17):
- ALX4 (ALX homeobox 4): ExTRI2; PMID 16960803
- AUTS2 (activator of transcription and developmental regulator AUTS2): ExTRI2; PMID 23144223
- BDNF (brain derived neurotrophic factor): ExTRI2; PMID 36316156
- BHLHE22 (basic helix-loop-helix family member e22): ExTRI2; PMID 23144223
- CDH13 (cadherin 13): ExTRI2; PMID 36028553
- DLX1 (distal-less homeobox 1): ExTRI2; PMID 34564702
- EPHA4 (EPH receptor A4): ExTRI2; PMID 23144223
- FGF23 (fibroblast growth factor 23): ExTRI2; PMID 22166200
- FGFR2 (fibroblast growth factor receptor 2): ExTRI2; PMID 22166200
- ILK (integrin linked kinase): ExTRI2; PMID 22166200
- KITLG (KIT ligand): ExTRI2; PMID 36028553
- MSX1 (msh homeobox 1): ExTRI2; PMID 16960803
- NTNG1 (netrin G1): ExTRI2; PMID 36028553
- PAX9 (paired box 9): ExTRI2; PMID 16960803
- STAT4 (signal transducer and activator of transcription 4): ExTRI2; PMID 30013183
- TBR1 (T-box brain transcription factor 1): ExTRI2; PMID 23144223
- TRIM66 (tripartite motif containing 66): ExTRI2; PMID 38084627
